EC 2.7.1.177: L-threonine kinase (BRENDA)
Reaction: ATP + L-threonine = ADP + O-phospho-L-threonine
Class: Transferases > Transferring phosphorus-containing groups > Phosphotransferases with an alcohol group as acceptor
Synonyms: PduX
BRENDA pathways: aminopropanol phosphate biosynthesis
KEGG pathways: Porphyrin metabolism
MetaCyc pathways: aminopropanol phosphate biosynthesis I

Fan, C.; Bobik, T.A. The PduX enzyme of Salmonella enterica is an L-threonine kinase used for coenzyme B12 synthesis (2008), J. Biol. Chem., 283, 11322-11329.
Organisms: Salmonella enterica
Protein: pduX (Q9XDM4)
Reaction and mechanism: ATP + L-threonine = ADP + O-phospho-L-threonine (steady-state ordered BiBI mechanism)
Natural substrates and products: ATP + L-threonine -> ADP + O-phospho-L-threonine
Substrates and products: ATP + L-threonine -> ADP + O-phospho-L-threonine (product: product indentified by 31P NMR spectroscopy); the activity with CTP, GTP, or UTP is 6, 11, 3% of the activity with ATP, respectively
KM: 0.0547 mM for ATP (Michaelis-Menten kinetics, pH 7.4, temperature not specified in the publication); 0.069 mM for ATP (calculated from double-reciprocal plots, pH 7.4, temperature not specified in the publication); 0.127 mM for L-threonine (calculated from double-reciprocal plots, pH 7.4, temperature not specified in the publication); 0.146 mM for L-threonine (Michaelis-Menten kinetics, pH 7.4, temperature not specified in the publication)
Function: metabolism (involved in the biosynthesis of adenosylcobalamin)
Subunits: x * 32787, calculated from sequence, x * 35000, SDS-PAGE
Molecular weight: 32787 Da (x * 32787, calculated from sequence, x * 35000, SDS-PAGE); 35000 Da (x * 32787, calculated from sequence, x * 35000, SDS-PAGE)
Names used: PduX

Fan, C.; Fromm, H.J.; Bobik, T.A. Kinetic and functional analysis of L-threonine kinase, the PduX enzyme of Salmonella enterica (2009), J. Biol. Chem., 284, 20240-20248.
Organisms: Salmonella enterica
Protein: pduX (Q9XDM4)
Natural substrates and products: ATP + L-threonine -> ADP + O-phospho-L-threonine
KM: 0.0547 mM for ATP (wild-type, pH 7.4, temperature not specified in the publication); 0.068 mM for ATP (mutant D135N, pH 7.4, temperature not specified in the publication); 0.074 mM for ATP (mutant S255A, pH 7.4, temperature not specified in the publication); 0.076 mM for ATP (mutant S253A, pH 7.4, temperature not specified in the publication); 0.087 mM for ATP (mutant T134A, pH 7.4, temperature not specified in the publication); 0.098 mM for ATP (mutant T101A, pH 7.4, temperature not specified in the publication); 0.117 mM for ATP (mutant E24Q, pH 7.4, temperature not specified in the publication); 0.141 mM for ATP (mutant D103N, pH 7.4, temperature not specified in the publication); 0.142 mM for L-threonine (mutant T134A, pH 7.4, temperature not specified in the publication); 0.144 mM for L-threonine (mutant E132Q, pH 7.4, temperature not specified in the publication); 0.146 mM for L-threonine (wild-type, pH 7.4, temperature not specified in the publication); 0.163 mM for ATP (mutant D103A, pH 7.4, temperature not specified in the publication); 0.176 mM for L-threonine (mutant S99A, pH 7.4, temperature not specified in the publication); 0.184 mM for L-threonine (mutant D103N, pH 7.4, temperature not specified in the publication); 0.198 mM for L-threonine (mutant E132A, pH 7.4, temperature not specified in the publication); 0.22 mM for L-threonine (mutant T101A, pH 7.4, temperature not specified in the publication); 0.258 mM for L-threonine (mutant D103A, pH 7.4, temperature not specified in the publication); 0.273 mM for L-threonine (mutant D135N, pH 7.4, temperature not specified in the publication); 0.464 mM for L-threonine (mutant E24Q, pH 7.4, temperature not specified in the publication); 1.264 mM for ATP (mutant E132Q, pH 7.4, temperature not specified in the publication); 1.374 mM for ATP (mutant S99A, pH 7.4, temperature not specified in the publication); 1.979 mM for ATP (mutant E132A, pH 7.4, temperature not specified in the publication); 3.708 mM for L-threonine (mutant S255A, pH 7.4, temperature not specified in the publication); 4.698 mM for L-threonine (mutant S253A, pH 7.4, temperature not specified in the publication)
kcat: 0.016 s-1 for L-threonine (mutant D135N, pH 7.4, temperature not specified in the publication); 0.0173 s-1 for ATP (mutant D135N, pH 7.4, temperature not specified in the publication); 0.0187 s-1 for ATP (mutant E24Q, pH 7.4, temperature not specified in the publication); 0.0188 s-1 for L-threonine (mutant E24Q, pH 7.4, temperature not specified in the publication); 0.0193 s-1 for L-threonine (mutant E132A, pH 7.4, temperature not specified in the publication); 0.0205 s-1 for ATP (mutant E132A, pH 7.4, temperature not specified in the publication); 0.0227 s-1 for ATP (mutant S255A, pH 7.4, temperature not specified in the publication); 0.0238 s-1 for L-threonine (mutant S255A, pH 7.4, temperature not specified in the publication); 0.0258 s-1 for L-threonine (mutant E132Q, pH 7.4, temperature not specified in the publication); 0.026 s-1 for ATP (mutant S253A, pH 7.4, temperature not specified in the publication); 0.0272 s-1 for ATP (mutant E132Q, pH 7.4, temperature not specified in the publication); 0.0287 s-1 for L-threonine (mutant S253A, pH 7.4, temperature not specified in the publication); 0.0313 s-1 for ATP (mutant D103A, pH 7.4, temperature not specified in the publication); 0.0322 s-1 for L-threonine (mutant D103A, pH 7.4, temperature not specified in the publication); 0.0325 s-1 for L-threonine (mutant S99A, pH 7.4, temperature not specified in the publication); 0.0338 s-1 for ATP (mutant D103N, pH 7.4, temperature not specified in the publication); 0.0338 s-1 for ATP (mutant S99A, pH 7.4, temperature not specified in the publication); 0.0342 s-1 for ATP (mutant T134A, pH 7.4, temperature not specified in the publication); 0.0353 s-1 for L-threonine (mutant T134A, pH 7.4, temperature not specified in the publication); 0.0355 s-1 for ATP (mutant T101A, pH 7.4, temperature not specified in the publication); 0.0358 s-1 for L-threonine (mutant D103N, pH 7.4, temperature not specified in the publication); 0.037 s-1 for L-threonine (mutant T101A, pH 7.4, temperature not specified in the publication); 0.0427 s-1 for L-threonine (wild-type, pH 7.4, temperature not specified in the publication); 0.408 s-1 for ATP (wild-type, pH 7.4, temperature not specified in the publication)
kcat/KM: 0.000061 mM-1 s-1 for L-threonine (mutant S253A, pH 7.4, temperature not specified in the publication); 0.0000643 mM-1 s-1 for L-threonine (mutant S255A, pH 7.4, temperature not specified in the publication); 0.000104 mM-1 s-1 for ATP (mutant E132A, pH 7.4, temperature not specified in the publication); 0.00022 mM-1 s-1 for ATP (mutant E132Q, pH 7.4, temperature not specified in the publication); 0.000247 mM-1 s-1 for ATP (mutant S99A, pH 7.4, temperature not specified in the publication); 0.000407 mM-1 s-1 for L-threonine (mutant E24Q, pH 7.4, temperature not specified in the publication); 0.000587 mM-1 s-1 for L-threonine (mutant D135N, pH 7.4, temperature not specified in the publication); 0.00098 mM-1 s-1 for L-threonine (mutant E132A, pH 7.4, temperature not specified in the publication); 0.00125 mM-1 s-1 for L-threonine (mutant D103A, pH 7.4, temperature not specified in the publication); 0.00159 mM-1 s-1 for ATP (mutant E24Q, pH 7.4, temperature not specified in the publication); 0.00168 mM-1 s-1 for L-threonine (mutant T101A, pH 7.4, temperature not specified in the publication); 0.0018 mM-1 s-1 for L-threonine (mutant E132Q, pH 7.4, temperature not specified in the publication); 0.00185 mM-1 s-1 for L-threonine (mutant S99A, pH 7.4, temperature not specified in the publication); 0.00193 mM-1 s-1 for ATP (mutant D103A, pH 7.4, temperature not specified in the publication); 0.00195 mM-1 s-1 for L-threonine (mutant D103N, pH 7.4, temperature not specified in the publication); 0.0024 mM-1 s-1 for ATP (mutant D103N, pH 7.4, temperature not specified in the publication); 0.00248 mM-1 s-1 for L-threonine (mutant T134A, pH 7.4, temperature not specified in the publication); 0.00257 mM-1 s-1 for ATP (mutant D135N, pH 7.4, temperature not specified in the publication); 0.00292 mM-1 s-1 for L-threonine (wild-type, pH 7.4, temperature not specified in the publication); 0.00308 mM-1 s-1 for ATP (mutant S255A, pH 7.4, temperature not specified in the publication); 0.00342 mM-1 s-1 for ATP (mutant S253A, pH 7.4, temperature not specified in the publication); 0.00363 mM-1 s-1 for ATP (mutant T101A, pH 7.4, temperature not specified in the publication); 0.00393 mM-1 s-1 for ATP (mutant T134A, pH 7.4, temperature not specified in the publication); 0.00755 mM-1 s-1 for ATP (wild-type, pH 7.4, temperature not specified in the publication)
Function: metabolism (involved in the biosynthesis of adenosylcobalamin)
Variants: D103N (similar growth rate compared to wild-type); D135A (no activity, decrease in helical structure); D135N (similar growth rate compared to wild-type); E132A (similar growth rate compared to wild-type); E132Q (similar growth rate compared to wild-type); E24A (no activity, decrease in helical structure); E24Q (similar growth rate compared to wild-type); S100A (no activity); S253A (low growth rate, reduced affinity for L-threonine); S255A (low growth rate, reduced affinity for L-threonine); S99A (similar growth rate compared to wild-type); T101A (similar growth rate compared to wild-type); T134A (similar growth rate compared to wild-type)
Subunits: x * 35000, SDS-PAGE
Molecular weight: 35000 Da (x * 35000, SDS-PAGE)
Purification: nickel-nitrilotriacetate column
Names used: PduX

Novotna, J.; Gust, B.; Kulik, A.; Spizek, J.; Heide, L. Five gene products are required for assembly of the central pyrrole moiety of coumermycin A1 (2013), J. Ind. Microbiol. Biotechnol., 40, 915-925.
Organisms: no activity in Streptomyces coelicolor
Protein: the protein CouR3, encoded by gene couR3, exhibits an ATPase activity similar to its close orthologue, the threonine kinase PduX, but it does not show a threonine kinase activity

Tavares, N.K.; Stracey, N.; Brunold, T.C.; Escalante-Semerena, J.C. The L-Thr kinase/l-Thr-phosphate decarboxylase (CobD) enzyme from Methanosarcina mazei Goe1 contains metallocenters needed for optimal activity (2019), Biochemistry, 58, 3260-3279 .
Organisms: Methanosarcina mazei, Methanosarcina mazei Goe1
Protein: cobD (Q8PVB2) [Methanosarcina mazei, Methanosarcina mazei Goe1]
Natural substrates and products: ATP + L-threonine -> ADP + O-phospho-L-threonine [Methanosarcina mazei, Methanosarcina mazei Goe1]
Cofactors: 4Fe-4S-center [Methanosarcina mazei]; ATP [Methanosarcina mazei]
Metals and ions: Fe2+ (the wild-type MmCobD that is normoxically or anoxically purified and then reconstituted, or anoxically purified without reconstitution contains an average of 25 Fe atoms per monomer, with rather poor standard deviations. The C-terminus of MmCobD contains one or more [4Fe-4S] 2+ cluster(s). Although these [4Fe-4S]2+ cluster(s) are not required for activity, perturbations in the C-terminal domain result in the loss of Fe2+ and alterations in the enzyme activities associated with the N-terminus. The C-terminus is not required for the kinase or decarboxylase activities, the [4Fe-4S]2+ cluster-containing C-terminus may have a regulatory role, perhaps by gating the active site or facilitating the decarboxylation and or kinase reactions. Fe2+ is not detected in the N-terminus only (MmCobD1-385) protein sample) [Methanosarcina mazei]; Mg2+ (required) [Methanosarcina mazei]; enzyme CobD contains metallocenters needed for optimal activity, MmCobD is a ferroprotein [Methanosarcina mazei]
KM: Michaelis-Menten kinetics [Methanosarcina mazei]
Function: evolution (the CobD protein from Methanosarcina mazei differs from other CobD homologues by the presence of a 111-amino acid cysteine-rich extended C-terminus (MmCobD386-497) annotated as a putative metal-binding domain or zinc finger protein, but it actually is a ferroprotein. This C-terminal domain is sometimes encoded as an independent protein and other times fused to other Cba biosynthetic proteins (e.g. CbiZ, CbiA, CbiH, or BtuC)) [Methanosarcina mazei]; malfunction (there is a 2600fold decrease in catalytic efficiency (kcat/Km) when the C-terminus is removed, or a 1200fold decrease when the enzyme is purified normoxically) [Methanosarcina mazei]; MmCobD displays redox-sensitivity [Methanosarcina mazei]; physiological function (MmCobD is a bifunctional enzyme with L-threonine (L-Thr) kinase (PduX, EC 2.7.1.177) and pyridoxal 5'-phosphate (PLP)-dependent L-threonine phosphate (L-Thr-P) decarboxylase activities needed to synthesize the (R)-1-amino-propan-2-ol O-phosphate (a.k.a. (R)-1-amino-2-propanol-O-2-phosphate, AP-P) moiety of cobalamine (Cbl)) [Methanosarcina mazei]
Variants: C434A (site-directed mutagenesis, the MmCobDC434A variant has an ATPase activity that is comparable to wild-type despite having a growth phenotype similar to the DELTApduX vector control) [Methanosarcina mazei]; C458A (site-directed mutagenesis, the MmCobDC458A variant has an ATPase activity that is comparable to wild-type despite having a growth phenotype similar to the DELTApduX vector control. The mutant variant has the lowest Fe to protein ratio) [Methanosarcina mazei]; K234A (site-directed mutagenesis, the mutat variant lacks the ability to bind PLP effectively, resulting in 19 Fe per monomer, which is reduced compared to wild-type) [Methanosarcina mazei]
Names used: L-Thr kinase [Methanosarcina mazei]; L-Thr kinase/L-Thr-P decarboxylase [Methanosarcina mazei]; L-Thr kinase/L-Thr-phosphate decarboxylase [Methanosarcina mazei]; MmCobD [Methanosarcina mazei]; also see for L-Thr-phosphate decarboxylase, gene MM2060, EC 4.1.1.81 [Methanosarcina mazei]; PduX [Methanosarcina mazei]

Tavares, N.K.; VanDrisse, C.M.; Escalante-Semerena, J.C. Rhodobacterales use a unique L-threonine kinase for the assembly of the nucleotide loop of coenzyme B12 (2018), Mol. Microbiol., 110, 239-261 .
Organisms: Cereibacter sphaeroides, Cereibacter sphaeroides ATCC 17023, Cereibacter sphaeroides DSM 158, Cereibacter sphaeroides NCIB 8253
Protein: RSP_0788 (Q3IZR9) [Cereibacter sphaeroides, Cereibacter sphaeroides ATCC 17023, Cereibacter sphaeroides DSM 158, Cereibacter sphaeroides NCIB 8253]
Natural substrates and products: ATP + L-threonine -> ADP + O-phospho-L-threonine [Cereibacter sphaeroides, Cereibacter sphaeroides ATCC 17023, Cereibacter sphaeroides NCIB 8253, Cereibacter sphaeroides DSM 158]
Substrates and products: RsBluE has L-Thr kinase activity in vitro, no or poor activity with L-serine, L-tyrosine, D-serine, D-threonine, or L-valine. RsBluE hydrolyzed ATP in the absence of L-Thr, the RsBluE ATPase activity is independent of potential amino acid substrate [Cereibacter sphaeroides, Cereibacter sphaeroides ATCC 17023, Cereibacter sphaeroides NCIB 8253, Cereibacter sphaeroides DSM 158]
Cofactors: ATP [Cereibacter sphaeroides]
Metals and ions: Ca2+ (activates at low concentration, but inhibits 75% at 100 mM) [Cereibacter sphaeroides]; Co2+ (very low acctivation) [Cereibacter sphaeroides]; Mg2+ (activates) [Cereibacter sphaeroides]; Mn2+ (required, activates) [Cereibacter sphaeroides]; a divalent metal ion (1 mM) is required for RsBluE ATPase activity, with optimal activity observed with MnCl2 [Cereibacter sphaeroides]; Ni2+ (activates) [Cereibacter sphaeroides]; Zn2+ (activates) [Cereibacter sphaeroides]
Inhibitors (-): Ca2+ (activates at low concentration, but inhibits 75% at 100 mM) [Cereibacter sphaeroides]; L-Ser (at higher concentrations) [Cereibacter sphaeroides]
Function: evolution (Rhodobacterales lack pduX, instead they have the non-orthologous bluE gene that encodes an enzyme that, unlike PduX, is specific for L-Thr and cannot use L-Ser. Phylogenetic analysis. The RsBluE enzyme is found to be restricted to a subclass of Rhodobacterales with genetic attributes that indicate they have a strong preference for AdoCbl. That is to say, these Rhodobacter species prefer and synthesize only a cobamide (Cba) with DMB as the lower ligand base and AP-P as the nucleotide linker, Coalpha-(alpha-5,6-dimethylbenzimidazolyl-Cobeta-adenosylcobamide) (a.k.a. adenosylcobalamin, AdoCbl, coenzyme B12, CoB12). Cells with incomplete AdoCbl production have a pigmentation phenotype) [Cereibacter sphaeroides]; malfunction (inactivation of gene bluE in Rhodobacter sphaeroides causes AdoCbl-dependent growth phenotypes, DELTAbluE strains fail to grow compared to bluE+ controls. A blush phenotype for the DELTAbluE strain is observed and the amount of light-harvesting complex 1 (LH1 B875) reaction center pigments of this strain are reduced relative to those in cultures of the DELTAbluE strain growing in the presence of AdoCbl after measurements are normalized for the cell density of each culture. The blush phenotype is also corrected by the addition of CNCbl to the medium) [Cereibacter sphaeroides]; metabolism (enzyme BluE is the L-Thr kinase involved in AdoCbl biosynthesis in Rhodobacterales) [Cereibacter sphaeroides]
Variants: recombinant expression of Rhodobacter sphaeroides BluE restores AdoCbl-dependent growth of a Salmonella enterica DELTApduX strain. Cultures of strains producing RsBluE or SePduX display a much shorter lag time (12 and 16 h, respectively) than cultures of the wild-type strain carrying the empty cloning vector, or the strain producing RcBluE (26 h). Inactivation of gene bluE in Rhodobacter sphaeroides causes AdoCbl-dependent growth phenotypes, DELTAbluE strains fail to grow compared to bluE+ controls. A blush phenotype for the DELTAbluE strain is observed and the amount of light-harvesting complex 1 (LH1 B875) reaction center pigments of this strain are reduced relative to those in cultures of the DELTAbluE strain growing in the presence of AdoCbl after measurements are normalized for the cell density of each culture. The blush phenotype is also corrected by the addition of CNCbl to the medium [Cereibacter sphaeroides]
Temperature optimum: 25 °C [Cereibacter sphaeroides]
Cloning: gene blueE, encded in the bluFEDCB operon, phylogenetic analysis, recombinant expression of Rhodobacter sphaeroides BluE restores AdoCbl-dependent growth of a Salmonella enterica DELTApduX strain, functional complementation of a Rhodobacter sphaeroides DELTAcobB strain, recombinant overproduction of RsBluE results in the production of substantial quantities of insoluble protein in Escherichia coli [Cereibacter sphaeroides]
Names used: bluE [Cereibacter sphaeroides]; RsBluE [Cereibacter sphaeroides]; RSP_0788 (locus name) [Cereibacter sphaeroides]